Organism: Homo sapiens

Complexes listed under this subunit:
- CCN1 x2, [this subunit] x6 [PDB; PDB:4d0z, PDB:4d11]
- [this subunit] x2 [PDB; PDB:6egs, PDB:4d0t, PDB:6nqt, PDB:2ffv, PDB:5ndf, PDB:5fv9]

Subunit: GALNT2